Hydrolytic pathway in the biotransformation of platycosides in PGR extract
Anti-Inflammatory Activity of Biotransformed Platycodon grandiflorum Root Extracts Containing 3-O-β-D-Glucopyranosyl Platycosides in LPS-Stimulated Alveolar Macrophages, NR8383 Cells. Jeong Won Choi, et al. J Microbiol Biotechnol. 2024 Dec 28;34(12). PMC11729695, F1

(A) Pathway of platycodigenintype platycosides, including PE, PD3, PD, deapi-PD3, deapi-PD, and glc-PDN. (B) Pathway of polygalacic acid-type platycosides, including PGD3, PGD, and glc-PGA. (C) Pathway of polygalacic acid-type platycosides, including PCAA, and glc-PCA. Arap, α-L-arabinopyranosyl-; Rham, α-L-rhamnopyranosyl-; Xyl, β-D-xylopyranosyl-; Api, β-D-apiofuranosyl-; and Glu, β-Dglucopyranosyl-

Text mining of the figure suggests these Homo sapiens genes: MDK, FYB2, DHX9, PGD, PHGDH
